Automatic matches of the figure's words to Mus musculus gene names (unchecked): Mcr, Scom, H2

Caption: Figure 2. Metabolic pathway of TMA conversion deduced from genomic data from species of the 7th order of methanogens. The pathway of TMA conversion involves a trimethylamine:corrinoid methyltransferase (MttB) which contains a pyrrolysine, an unusual amino-acid. The synthesis of this amino-acid and its transfer on a tRNAPyl to form a pyrrolysyl-tRNAPyl, and its insertion during the translation of mttB are presented in the green part. The pathway of trimethylamine (TMA) conversion, involving the pyrrolysine containing MttB, is presented in the orange part. Steps in the pathway between named compounds are indicated by blue arrows. The purple arrow indicates the transcription and translation of mttB. The dotted arrows indicate steps that are not detailed for the clarity of the scheme. Recognized enzyme names (see KEGG map 00680) are provided, flanked by the corresponding protein accession numbers in the “Ca. M. alvus” (blue) and “Ca. M. intestinalis” (red) genomes. Only accession numbers of enzymes specifically involved in the depletion of TMA are presented, some being shared with dimethylamine (DMA) and monomethylamine (MMA) depletion (not shown here).
Paper: Archaebiotics. Jean-François Brugère, et al. Gut Microbes. 2014 Jan 1;5(1):5-10. PMC4049937, F2
Pathway figure: Archaebiotics
